Pathway: CDP-diacylglycerol biosynthesis
Organism: Alteromonas mediterranea (strain DSM 17117 / CIP 110805 / LMG 28347 / Deep ecotype)

Class: Phospholipid metabolism

Sub-pathway: CDP-diacylglycerol from sn-glycerol 3-phosphate
Step 1 of 3: Glycerol-3-phosphate acyltransferase, gene plsB (MADE_1020115), UniProt B4S1W8, EC 2.3.1.15
  sn-glycerol 3-phosphate + an acyl-CoA = a 1-acyl-sn-glycero-3-phosphate + CoA [RHEA:15325]
  Location: Cell inner membrane; Peripheral membrane protein; Cytoplasmic side
  Evidence for the pathway: by sequence model
